znfl1i (ZFIN:ZDB-GENE-110131-5)
GO-CAM causal activity model. Organism: Danio rerio.

Annotated activities:
- ZDB-GENE-110131-5 acts causally upstream of or within hindbrain development [mutant phenotype: PMID 30472261]